Unc93b1: innate immunity interactions
Curated in InnateDB. Organism: Mus musculus.

- Unc93b1 interacts with Tlr13 (physical association). anti tag coimmunoprecipitation, dendritic cell, bone marrow, PMID 19451267
- Unc93b1 interacts with Tlr3 (physical association). anti tag coimmunoprecipitation, pro-B cell, peripheral blood, PMID 19451267
- Unc93b1 interacts with Tlr7 (physical association). anti tag coimmunoprecipitation, pro-B cell, peripheral blood, PMID 19451267
- Unc93b1 interacts with Tlr8 (physical association). anti tag coimmunoprecipitation, dendritic cell, bone marrow, PMID 19451267
- Unc93b1 interacts with Tlr9 (physical association). anti tag coimmunoprecipitation, pro-B cell, peripheral blood, PMID 19451267; anti tag coimmunoprecipitation, macrophage, ascites, PMID 25187653
- Unc93b1 interacts with Tlr9 (physical association; Tlr9 dna). anti tag coimmunoprecipitation, pro-B cell, peripheral blood, PMID 19451267; anti tag coimmunoprecipitation, macrophage, ascites, PMID 25187653
- Unc93b1 physically interacts with Tlr13 (physical interaction). anti tag coimmunoprecipitation, macrophage, ascites, PMID 17452530
- Unc93b1 physically interacts with Tlr3 (physical interaction). anti tag coimmunoprecipitation, macrophage, ascites, PMID 17452530
- Unc93b1 physically interacts with Tlr7 (physical interaction). anti tag coimmunoprecipitation, macrophage, ascites, PMID 17452530; coimmunoprecipitation, dendritic cell, bone marrow, PMID 17452530
- Unc93b1 physically interacts with Tlr9 (physical interaction). anti tag coimmunoprecipitation, macrophage, ascites, PMID 17452530